Relations of Homo sapiens GRN in PhosphoSitePlus, through Pathway Commons

GRN has its phosphorylation controlled by PRKCB [PMID 26005049].